Ligand: Plxna1
Organism: Mus musculus
Protein name: Plexin-A1

Receptors in cell-cell communication lists:
- Notch1 (Neurogenic locus notch homolog protein 1): listed by Cain 2020, OmniPath ligrecextra, Yuzwa 2016; PMID 15906253, 16713569, 12050162
- Sema6d (Semaphorin-6D): listed by Baccin 2020, OmniPath ligrecextra; most lists have ligand and receptor the other way round; membrane ligand; curators' verdict: not expressed; PMID 14977921
- Itga5 (Integrin alpha-5): listed by Yuzwa 2016
- Itgav (Integrin alpha-V): listed by Yuzwa 2016
- Itgb1 (Integrin beta-1): listed by Yuzwa 2016
- Itgb3 (Integrin beta-3): listed by Yuzwa 2016
- Plxna1 (Plexin-A1): listed by Cain 2020